MNXR135372: reaction in the MetaNetX namespace

Reaction: 3'-phosphoadenylyl selenate (MNXM1103360) + NADPH (MNXM738702) = selenite (MNXM1157) + 3',5'-Adenosine 5'-diphosphate (MNXM14451) + NADP(+) (MNXM5)
Not balanced or not checked.
Compounds:
- 3'-phosphoadenylyl selenate (MNXM1103360; chebi:28450), C10H15N5O13P2Se, charge 0, SMILES NC1=NC=NC2=C1N=CN2[C@@H]1O[C@H](COP(=O)(O)O[Se](=O)(=O)O)[C@@H](OP(=O)(O)O)[C@H]1O
- NADPH (MNXM738702; chebi:57783), C21H26N7O17P3, charge -4, SMILES NC(=O)C1=CN([C@@H]2O[C@H](COP(=O)([O-])OP(=O)([O-])OC[C@H]3O[C@@H](N4C=NC5=C4N=CN=C5N)[C@H](OP(=O)([O-])[O-])[C@@H]3O)[C@@H](O)[C@H]2O)C=CC1
- selenite (MNXM1157; chebi:18212), O3Se, charge -2, SMILES O=[Se]([O-])[O-]
- 3',5'-Adenosine 5'-diphosphate (MNXM14451; seedM:cpd12752)
- NADP(+) (MNXM5; chebi:58349), C21H25N7O17P3, charge -3, SMILES NC(=O)C1=CC=C[N+]([C@@H]2O[C@H](COP(=O)([O-])OP(=O)([O-])OC[C@H]3O[C@@H](N4C=NC5=C4N=CN=C5N)[C@H](OP(=O)([O-])[O-])[C@@H]3O)[C@@H](O)[C@H]2O)=C1

The same reaction in each source database:
- ModelSEED rxn06819: NADPH + 3'-Phosphoadenylylselenate = NADP + Selenite + 3',5'-Adenosine 5'-diphosphate
